MNXR204467: reaction in the MetaNetX namespace

Reaction: N-[[(hexahydrocyclopenta[c]pyrrol-2(1H)-yl)amino]carbonyl]-4-(hydroxymethyl)-Benzenesulfonamide (MNXM128034) + O2 (MNXM735438) = carboxy-gliclazide (MNXM1560579) + 2 H(+) (MNXM1) + H2O (WATER)
Mass and charge balanced.
Compounds:
- N-[[(hexahydrocyclopenta[c]pyrrol-2(1H)-yl)amino]carbonyl]-4-(hydroxymethyl)-Benzenesulfonamide (MNXM128034; chebi:188229), C15H21N3O4S, charge 0, SMILES O=C(NN1CC2CCCC2C1)NS(=O)(=O)C1=CC=C(CO)C=C1
- O2 (MNXM735438; chebi:15379), O2, charge 0, SMILES O=O
- carboxy-gliclazide (MNXM1560579; vmhM:crglz), C15H17N3O5S, charge -2, SMILES O=C([N-]N1CC2CCCC2C1)NS(=O)(=O)C1=CC=C(C(=O)[O-])C=C1
- H(+) (MNXM1; mnx:PROTON), H, charge 1, SMILES [H+]
- H2O (WATER; mnx:WATER), H2O, charge 0, SMILES [H]O[H]

The same reaction in each source database:
- VMH CRGLZhr: O2 + Methyl-hydroxy-gliclazide => Water + h + carboxy-gliclazide
